Pathway: 7-cyano-7-deazaguanine biosynthesis
Organism: Cupriavidus pinatubonensis (strain JMP 134 / LMG 1197) (Cupriavidus necator (strain JMP 134))

Class: Purine metabolism

Member: 7-cyano-7-deazaguanine synthase, gene queC (Reut_A0798), UniProt Q474K5, EC 6.3.4.20
  7-carboxy-7-carbaguanine + NH4(+) + 2 ATP => 7-cyano-7-carbaguanine + 2 AMP + 2 diphosphate + 2 H(+) [RHEA:27982]
  7-carboxy-7-carbaguanine + ATP + H(+) => 7-carboxyadenylyl-7-carbaguanine + diphosphate [RHEA:85175]
  7-carboxyadenylyl-7-carbaguanine + NH4(+) => 7-amido-7-carbaguanine + AMP + 2 H(+) [RHEA:85179]
  7-amido-7-carbaguanine + ATP => 7-iminomethyladenylyl-7-carbaguanine + diphosphate [RHEA:85183]
  7-iminomethyladenylyl-7-carbaguanine => 7-cyano-7-carbaguanine + AMP + H(+) [RHEA:85187]
  Cofactors: Zn(2+)
  Evidence for the pathway: by sequence model
